L-serine biosynthesis in Leptospira biflexa serovar Patoc (strain Patoc 1 / Ames)

Class: Amino-acid biosynthesis

Sub-pathway: L-serine from 3-phospho-D-glycerate
Step 2 of 3: Phosphoserine aminotransferase, gene serC (LBF_2298), UniProt B0SCE2, EC 2.6.1.52
  O-phospho-L-serine + 2-oxoglutarate = 3-phosphooxypyruvate + L-glutamate [RHEA:14329]
  4-(phosphooxy)-L-threonine + 2-oxoglutarate = (R)-3-hydroxy-2-oxo-4-phosphooxybutanoate + L-glutamate [RHEA:16573]
  Cofactors: pyridoxal 5'-phosphate
  Location: Cytoplasm
  Function: Catalyzes the reversible conversion of 3-phosphohydroxypyruvate to phosphoserine and of 3-hydroxy-2-oxo-4-phosphonooxybutanoate to phosphohydroxythreonine.
  Evidence for the pathway: by sequence model
